Olmesartan Medoxomil
Homo sapiens, Comparative Toxicogenomics Database, MeSH D000068557

Olmesartan Medoxomil results in decreased activity of protein:
- ABCB11 (PMID 23956101)

Olmesartan Medoxomil affects the localization of protein:
- TJP1 (PMID 26423313)

Interactions in context:
- Olmesartan Medoxomil results in increased expression of and results in increased secretion of IL15 protein (PMID 26423313)

Effects on cell and tissue processes:
- Olmesartan Medoxomil results in increased lymphocyte migration, in Duodenum (PMID 26423313)
- Olmesartan Medoxomil results in decreased regulation of blood pressure, in Cardiovascular System (PMID 11451215)
- Olmesartan Medoxomil results in decreased regulation of blood pressure, in Blood Vessels (PMID 15323064, 20385971, 21142262)
- Olmesartan Medoxomil results in decreased regulation of blood pressure, in Arteries (PMID 18300871)
- Olmesartan Medoxomil affects renal sodium excretion, in Urine (PMID 18300871)
